3-dehydroquinate dehydratase (gene AROQ, UniProt A0Q5E2, HMDBP12862); also called 3-dehydroquinase, Type II DHQase

Organism: Francisella tularensis subsp. novicida U112
EC: 4.2.1.10
Specific function: Catalyzes a trans-dehydration via an enolate intermediate.
Domains: DHquinase_II (PF01220)

Pathways
Biosynthesis of amino acids (map01230); Biosynthesis of secondary metabolites (map01110); chorismate biosynthesis; Phenylalanine, tyrosine and tryptophan biosynthesis (map00400)

Associated metabolites
D-Erythrose

Gene Ontology
Biological process: cellular amino acid biosynthetic process; aromatic amino acid family biosynthetic process; chorismate biosynthetic process
Molecular function: 3-dehydroquinate dehydratase activity

References
PMID 17550600